SynGO synapse annotation of Rab8a
GO-CAM causal activity model. Organism: Rattus norvegicus.
Rationale: Over-expresison of dominant negative Rab8 decreases AMPAR currents (Fig 1) and surface levels of GluR2 (Figure 4) by regulating both basal as well as activity dependent synaptic insertion of AMPARs (Figs 5 and 7). --------------- Note: The cellular location of rab8 in synapses in unknown and might include the TGN or recycling endosomes (see model in Fig.8). Neither of these routes is detailed in the experiments. As a result, the selected term does not mention a source cellular compartment involved in the NTR trafficking event.. Experimental description: - Over-expressed protein was from rat species: "Rab8a, Rab4a, and Rab11a coding sequences were cloned by PCR from a commercial rat brain cDNA preparation (catalog no. 7150; Clontech)."

Annotated activities:
1. activity of Rab8a [cell-based assay, confocal microscopy, over expression analysis, patch-clamp recording: PMID 15297461]
   part of: neurotransmitter receptor transport to postsynaptic membrane (occurs in glutamatergic synapse (part of hippocampal formation)) [PMID 15297461]

Gene products: Rab8a